Curated chemical-gene interactions, Comparative Toxicogenomics Database
Organism: Mus musculus

The compound results in decreased expression of mRNA:
- Acaca, Cd209e, Cd36, Cebpa, Fas, Gclc, Itgax, Lpl, Nqo1, Pparg, Scd1, Srebf1, Tnf (PMID 23401056)

Compound: Insecticides (MeSH D007306)
